Type: complex
Organism: Homo sapiens

Targets:
1. [this complex] up-regulates the activity of BIRC6 by ubiquitination. PMID 34199813
2. [this complex] up-regulates the activity of E2 conjugating enzyme (protein family) by ubiquitination. PMID 34199813
3. [this complex] up-regulates the activity of UBE2A by ubiquitination. PMID 34199813
4. [this complex] up-regulates the activity of UBE2B by ubiquitination. PMID 34199813
5. [this complex] up-regulates the activity of UBE2C by ubiquitination. PMID 34199813
6. [this complex] up-regulates the activity of UBE2D1 by ubiquitination. PMID 34199813
7. [this complex] up-regulates the activity of UBE2D2 by ubiquitination. PMID 34199813
8. [this complex] up-regulates the activity of UBE2D3 by ubiquitination. PMID 34199813
9. [this complex] up-regulates the activity of UBE2D4 by ubiquitination. PMID 34199813
10. [this complex] up-regulates the activity of UBE2E1 by ubiquitination. PMID 34199813
11. [this complex] up-regulates the activity of UBE2E2 by ubiquitination. PMID 34199813
12. [this complex] up-regulates the activity of UBE2E3 by ubiquitination. PMID 34199813
13. [this complex] up-regulates the activity of UBE2G1 by ubiquitination. PMID 34199813
14. [this complex] up-regulates the activity of UBE2G2 by ubiquitination. PMID 34199813
15. [this complex] up-regulates the activity of UBE2H by ubiquitination. PMID 34199813
16. [this complex] up-regulates the activity of UBE2I by ubiquitination. PMID 34199813
17. [this complex] up-regulates the activity of UBE2J1 by ubiquitination. PMID 34199813
18. [this complex] up-regulates the activity of UBE2J2 by ubiquitination. PMID 34199813
19. [this complex] up-regulates the activity of UBE2K by ubiquitination. PMID 34199813
20. [this complex] up-regulates the activity of UBE2L3 by ubiquitination. PMID 34199813
21. [this complex] up-regulates the activity of UBE2L5 by ubiquitination. PMID 34199813
22. [this complex] up-regulates the activity of UBE2L6 by ubiquitination. PMID 34199813
23. [this complex] up-regulates the activity of UBE2M by ubiquitination. PMID 34199813
24. [this complex] up-regulates the activity of UBE2N by ubiquitination. PMID 34199813
25. [this complex] up-regulates the activity of UBE2NL by ubiquitination. PMID 34199813
26. [this complex] up-regulates the activity of UBE2Q1 by ubiquitination. PMID 34199813
27. [this complex] up-regulates the activity of UBE2Q2 by ubiquitination. PMID 34199813
28. [this complex] up-regulates the activity of UBE2R2 by ubiquitination. PMID 34199813
29. [this complex] up-regulates the activity of UBE2S by ubiquitination. PMID 34199813
30. [this complex] up-regulates the activity of UBE2T by ubiquitination. PMID 34199813
31. [this complex] up-regulates the activity of UBE2U by ubiquitination. PMID 34199813
32. [this complex] up-regulates the activity of UBE2V1 by ubiquitination. PMID 34199813
33. [this complex] up-regulates the activity of UBE2V2 by ubiquitination. PMID 34199813
34. [this complex] up-regulates the activity of UBE2W by ubiquitination. PMID 34199813
35. [this complex] up-regulates the activity of UBE2Z by ubiquitination. PMID 34199813

Regulator: Ub:E1 (UBA6 substrate)
Identifier: SIGNOR-C496
Members: UBA6, Ubiquitin